Reactions and enzymes of one metabolic pathway
- methylmalonate-semialdehyde dehydrogenase (CoA-acylating) (EC 1.2.1.27) [Homo sapiens ALDH6A1; Mus musculus Aldh6a1; Arabidopsis thaliana ALDH6B2; Bacillus subtilis subsp. subtilis str. 168 iolA]: 2-methyl-3-oxopropanoate + CoA + H2O + NAD+ = propanoyl-CoA + HCO3- + NADH
   note: natural substrates
   ids: MetaCyc 1.2.1.27-RXN; BRENDA BR36776
- 2,4-dinitrotoluene dioxygenase (EC 1.14.12.24): 2,4-dinitrotoluene + NADH + O2 = 4-methyl-5-nitrocatechol + nitrite + NAD+
   note: natural substrates
   ids: KEGG R09233; MetaCyc RXN-8820; BRENDA BR51493
-  (EC 1.13.11): 2,4,5-Trihydroxytoluene + Oxygen <=> cis,cis-2,4-Dihydroxy-5-methyl-6-oxo-2,4-hexadienoate
   note: trihydroxytoluene oxygenase; natural substrates
   ids: KEGG R09237; MetaCyc RXN-8823
-  (EC 5.3.2): 2,4-dihydroxy-5-methyl-6-oxohexa-2,4-dienoate = 4-hydroxy-2-keto-5-methyl-6-oxo-3-hexenoate + H+
   note: natural substrates
   ids: MetaCyc RXN-17165
- 4-methyl-5-nitrocatechol 5-monooxygenase (EC 1.14.13.210): 4-methyl-5-nitrocatechol + NADPH + H+ + O2 = 2-hydroxy-5-methylquinone + nitrite + NADP+ + H2O
   note: NADH (see R11150); natural substrates
   ids: KEGG R09234; MetaCyc RXN-8821; BRENDA BR51570
- 4-methyl-5-nitrocatechol 5-monooxygenase (EC 1.14.13.210): 4-methyl-5-nitrocatechol + NADH + H+ + O2 = 2-hydroxy-5-methylquinone + nitrite + NAD+ + H2O
   note: natural substrates
   ids: MetaCyc RXN-8821_WOP; BRENDA BR51570_WOP
-  (EC 3.7.1): 4-hydroxy-2-keto-5-methyl-6-oxo-3-hexenoate + H2O = methylmalonate semialdehyde + pyruvate
   note: natural substrates
   ids: MetaCyc RXN-8824
- no enzyme assigned;  (EC 1.1.1): 2-Hydroxy-5-methylquinone + NADH + H+ <=> 2,4,5-Trihydroxytoluene + NAD+
   note: 2-hydroxy-5-methylquinone reductase; natural substrates
   ids: KEGG R09236; MetaCyc RXN-8822
Gene names in square brackets are Swiss-Prot proteins with that EC number.

Pathway: 2,4-dinitrotoluene degradation (MetaCyc pathway; reactions matched in BKMS-react)